A mathematical model


Rules and equations
- d(x1)/dt = k1_ * x3 - k1 * x1 * x2 + k2_ * x4 - k2 * x1 * x3 + k4_ * (x6 + x7) - k4 * x1 * (x5 + x9) + k5_ * (x7 + x8 + x9) - k5 * x1 * (x5 + x6 + x7)
- d(x2)/dt = k1_ * x3 - k1 * x1 * x2 + k3_ * (x5 + x9) - k3 * x2 * (x3 + x4)
- d(x3)/dt = k1 * x1 * x2 - k1_ * x3 + k2_ * x4 - k2 * x1 * x3 + k3_ * x5 - k3 * x2 * x3
- d(x4)/dt = k2 * x1 * x3 - k2_ * x4 + k3_ * x9 - k2 * x2 * x4
- d(x5)/dt = k3 * x2 * x3 - k3_ * x5 + k4_ * x6 - k4 * x1 * x5 + k5_ * x9 - k5 * x1 * x5
- d(x6)/dt = k4 * x1 * x5 - k4_ * x6 + k5_ * x7 - k5 * x1 * x6
- d(x7)/dt = k4 * x1 * x9 - k4_ * x7 + k5_ * (x8 - x7) + k5 * x1 * (x6 - x7)
- d(x8)/dt = k5 * x1 * x7 - k5_ * x8
- d(x9)/dt = k3 * x2 * x4 - k3_ * x9 + k4_ * x7 - k4 * x1 * x9 + k5 * x1 * x5 - k5_ * x9
- scatchard = (x3 + x4 + x7 + x8 + x9) / x1

Parameters
time_environment (time); x1 = 10; x2 = 0.1; x3 = 1; x4 = 1; x5 = 1; x6 = 1; x7 = 1; x8 = 1; x9 = 1; k1 = 1e+06; k1_ = 0.0004
k2 = 1e+06; k2_ = 0.04; k3 = 1e+06; k3_ = 0.0004; k4 = 1e+06; k4_ = 0.0004; k5 = 1e+07; k5_ = 0.004

This is Wanant2000_InsulinReceptorModel_B (BioModels MODEL1201140006).

Publication: PMID 10882558

This a model from the article:
Insulin receptor binding kinetics: modeling and simulation studies.
Wanant S, Quon MJ. J Theor Biol. 2000 Aug 7;205(3):355-64. 10882558 ,
Abstract:
Biological actions of insulin regulate glucose metabolism and other essential physiological functions. Binding of insulin to its cell surface receptor initiates signal transduction pathways that mediate cellular responses. Thus, it is of great interest to understand the mechanisms underlying insulin receptor binding kinetics. Interestingly, negative cooperative interactions are observed at high insulin concentrations while positive cooperativity may be present at low insulin concentrations. Clearly, insulin receptor binding kinetics cannot be simply explained by a classical bimolecular reaction. Mature insulin receptors have a dimeric structure capable of binding two molecules of insulin. The binding affinity of the receptor for the second insulin molecule is significantly lower than for the first bound insulin molecule. In addition, insulin receptor aggregation occurs in response to ligand binding and aggregation may also influence binding kinetics. In this study, we develop a mathematical model for insulin receptor binding kinetics that explicitly represents the divalent nature of the insulin receptor and incorporates receptor aggregation into the kinetic model. Model parameters are based upon published data where available. Computer simulations with our model are capable of reproducing both negative and positive cooperativity at the appropriate insulin concentrations. This model may be a useful tool for helping to understand the mechanisms underlying insulin receptor binding and the coupling of receptor binding to downstream signaling events.
This model was taken from the CellML repository and automatically converted to SBML.
The original model was: Wanant_Quon_2000_B
The original CellML model was created by:
Catherine Lloyd
The University of Auckland
The Bioengineering Institute